MNXR130833: papain

Reaction: 2-Aminobenzoyl-QQPFR + QQAEL-3-nitrotyrosine-PPD = 2-Aminobenzoyl-QQPFRQQAEL-3-nitrotyrosine-PPD + H2O
Not balanced or not checked.
Compounds:
- 2-Aminobenzoyl-QQPFR (MNXM165833; sabiorkM:27047)
- QQAEL-3-nitrotyrosine-PPD (MNXM168957; sabiorkM:27046)
- 2-Aminobenzoyl-QQPFRQQAEL-3-nitrotyrosine-PPD (MNXM165834; sabiorkM:27048)
- H2O (WATER; mnx:WATER), H2O, charge 0, SMILES [H]O[H]
EC numbers: 3.4.22; 3.4.22.2 (papain)

The same reaction in each source database:
- SABIO-RK 11832: H2O + 2-Aminobenzoyl-QQPFRQQAEL-3-nitrotyrosine-PPD = QQAEL-3-nitrotyrosine-PPD + 2-Aminobenzoyl-QQPFR
